Relations of Homo sapiens SNORD116-20 in Comparative Toxicogenomics Database, through Pathway Commons

SNORD116-20 is affected by benzo[a]pyrene [PMID 27901495].